Pathway: UMP biosynthesis via de novo pathway
Organism: Limosilactobacillus reuteri subsp. reuteri (strain JCM 1112) (Lactobacillus reuteri)

Class: Pyrimidine metabolism

Member: Dihydroorotate dehydrogenase A (fumarate), gene pyrD (LAR_0119), UniProt B2G5A3, EC 1.3.98.1
  (S)-dihydroorotate + fumarate = orotate + succinate [RHEA:30059]
  Cofactors: FMN
  Location: Cytoplasm
  Function: Catalyzes the conversion of dihydroorotate to orotate with fumarate as the electron acceptor.

Sub-pathway: (S)-dihydroorotate from bicarbonate
Step 1 of 3: Carbamoyl phosphate synthase large chain, gene carB (LAR_0080), UniProt B2G564, EC 6.3.4.16, 6.3.5.5
  hydrogencarbonate + L-glutamine + 2 ATP + H2O = carbamoyl phosphate + L-glutamate + 2 ADP + phosphate + 2 H(+) [RHEA:18633]
  hydrogencarbonate + NH4(+) + 2 ATP = carbamoyl phosphate + 2 ADP + phosphate + 2 H(+) [RHEA:18029]
  Cofactors: Mg(2+), Mn(2+)
  Function: Large subunit of the glutamine-dependent carbamoyl phosphate synthetase (CPSase). CPSase catalyzes the formation of carbamoyl phosphate from the ammonia moiety of glutamine, carbonate, and phosphate donated by ATP, constituting the first step of 2 biosynthetic pathways, one leading to arginine and/or urea and the other to pyrimidine nucleotides. The large subunit (synthetase) binds the substrates ammonia (free or transferred from glutamine from the small subunit), hydrogencarbonate and ATP and carries out an ATP-coupled ligase reaction, activating hydrogencarbonate by forming carboxy phosphate which reacts with ammonia to form carbamoyl phosphate.
  Evidence for the pathway: by sequence model
Step 2 of 3: Aspartate carbamoyltransferase catalytic subunit, gene pyrB (LAR_0117), UniProt B2G5A1, EC 2.1.3.2
  carbamoyl phosphate + L-aspartate = N-carbamoyl-L-aspartate + phosphate + H(+) [RHEA:20013]
  Evidence for the pathway: by sequence model
